Regulated entity: TPH2
Type: protein
Organism: Homo sapiens
Identifier: Q8IWU9
Protein name: Tryptophan 5-hydroxylase 2

Curated causal relations that act on it:
- PRKACA (cAMP-dependent protein kinase catalytic subunit alpha) up-regulates TPH2 by phosphorylation at Ser19 (YWARRGFsLDSAVPE).
  Evidence (PMID 18339632; Homo sapiens): We also demonstrate that phosphorylation of serine 19, a protein kinase a consensus site located in this n-terminal domain, results in increased tph2 stability and consequent increases in enzyme output in cell culture systems